cyclohexa-1,5-dienecarbonyl-CoA hydratase
EC 4.2.1.100
Class: Lyases > Carbon-oxygen lyases > Hydro-lyases
Systematic name: 6-hydroxycyclohex-1-ene-1-carbonyl-CoA hydro-lyase (cyclohexa-1,5-diene-1-carbonyl-CoA-forming)
Also called: cyclohexa-1,5-diene-1-carbonyl-CoA hydratase; dienoyl-CoA hydratase; cyclohexa-1,5-dienecarbonyl-CoA hydro-lyase (incorrect); 6-hydroxycyclohex-1-enecarbonyl-CoA hydro-lyase (cyclohexa-1,5-dienecarbonyl-CoA-forming)

Reaction:
  6-hydroxycyclohex-1-ene-1-carbonyl-CoA = cyclohexa-1,5-diene-1-carbonyl-CoA + H2O

Reactions in KEGG:
  Cyclohexa-1,5-diene-1-carbonyl-CoA + H2O <=> 6-Hydroxycyclohex-1-ene-1-carbonyl-CoA (R05597)

Substrates:
  6-hydroxycyclohex-1-ene-1-carbonyl-CoA

Products:
  cyclohexa-1,5-diene-1-carbonyl-CoA; H2O

Pathways:
  Benzoate degradation (map00362)
  Metabolic pathways (map01100)
  Microbial metabolism in diverse environments (map01120)

Comment:
  Forms part of the anaerobic benzoate degradation pathway, which also includes EC 1.3.8.6 [glutaryl-CoA dehydrogenase (ETF)], EC 1.3.7.8 (benzoyl-CoA reductase) and EC 4.2.1.55 (3-hydroyxbutyryl-CoA dehydratase).

Orthologs:
  cyclohexa-1,5-dienecarbonyl-CoA hydratase (dch, K07537)

History:
  EC 4.2.1.100 created 2000, modified 2001

References:
  Laempe D et al. Cyclohexa-1,5-diene-1-carbonyl-CoA hydratase [corrected], an enzyme involved in anaerobic metabolism of benzoyl-CoA in the denitrifying bacterium Thauera aromatica. Eur J Biochem 255:618-27 (1998) PMID:9738901
  Harwood CS and Gibson J. Shedding light on anaerobic benzene ring degradation: a process unique to prokaryotes? J Bacteriol 179:301-9 (1997) PMID:8990279
  Koch J et al. Products of enzymatic reduction of benzoyl-CoA, a key reaction in anaerobic aromatic metabolism. Eur J Biochem 211:649-61 (1993) PMID:8436125
